NLRC5: innate immunity interactions
Curated in InnateDB. Organism: Homo sapiens.

NLRC5 interacts with CHUK (physical association). coimmunoprecipitation, epithelial cell, embryonic kidney cell line, PMID 20434986; affinity chromatography technology, PMID 20434986
NLRC5 interacts with IKBKB (physical association). affinity chromatography technology, PMID 20434986; anti tag coimmunoprecipitation, epithelial cell, embryonic kidney cell line, PMID 26620909